Pathway figure: Impact of Intramammary Escherichia coli Challenge on Liver and Mammary Transcriptome and Cross-Talk in Dairy Cows during Early Lactation Using RNAseq
Paper: The Impact of Intramammary Escherichia coli Challenge on Liver and Mammary Transcriptome and Cross-Talk in Dairy Cows during Early Lactation Using RNAseq. K. M. Moyes, et al. PLoS One. 2016;11(6):e0157480. PMC4919052, Fig 10
Automatic matches of the figure's words to Homo sapiens gene names (unchecked): EDN1, IL24, HIF1A, GLI1, HMGB1, IRF1, FOXO3, FOXO1, IRF6, EP300, FOXA1, IL1B, JUN, EGR2, CEBPD, NFE2L2, NFKB1, CEBPB, BCL6, ARNT, PAX7, TGFB1, PYCARD, REL, RELA, CCL2, SMAD4, SMARCA4, IFNG, SP1, SPI1, IFNB1, ZFP36, STAT1, XBP1, STAT3, STAT2, IL21, IL5, GDF15, MIF, LEP, IL10

Caption: Reported is the cross-talk among the transcription factors (TF) in bovine mammary tissue uncovered to be either activated or inhibited by Ingenuity Pathway Analysis (IPA). The IPA database uncovered the potential up-stream endogenous chemicals, growth factors, and cytokines affecting the activation or inhibition of the TF. The TF network included all the transcription factors and ligand-dependent nuclear receptors. The network allows visualizing the interaction among TF, the overall estimated activation or inhibition, the up- or down-regulation, the up-stream activators or inhibitors, and the enriched functions (light blue shade) or pathways (yellow shade) with the larger number of differentially expressed genes.
